Ortholog: mortality factor 4-like protein 2
KEGG ortholog K11342
Symbol: MORF4L2, MRGX

[Pathways]
* ATP-dependent chromatin remodeling (map03082)

[Functional classification]
* KEGG Orthology (KO) > Brite Hierarchies > Protein families: genetic information processing > Chromosome and associated proteins
* Chromosome and associated proteins > Eukaryotic type > Histone modification proteins > HAT complexes > TIP60 complex

[Genes in model organisms]
* Homo sapiens (human): MORF4L2
* Mus musculus (house mouse): Morf4l2
* Rattus norvegicus (rat): Morf4l2

[References]
* Tominaga K et al. MRGX is a novel transcriptional regulator that exhibits activation or repression of the B-myb promoter in a cell type-dependent manner. J Biol Chem 278:49618-24 (2003) doi:10.1074/jbc.M309192200
